MNXR118906: UDP-N-acetyl-alpha-D-quinovosamine dehydrogenase

Reaction: UDP-N-acetyl-alpha-D-quinovosamine + NAD(P) = NAD(P)H + UDP-2-acetamido-2,6-dideoxy-alpha-D-xylo-hex-4-ulose
Not balanced or not checked.
Compounds:
- UDP-N-acetyl-alpha-D-quinovosamine (MNXM1100502; chebi:176522), C17H25N3O16P2, charge -2, SMILES CC(=O)N[C@H]1[C@@H](OP(=O)([O-])OP(=O)([O-])OC[C@H]2O[C@@H](N3C=CC(=O)NC3=O)[C@H](O)[C@@H]2O)O[C@H](C)[C@@H](O)[C@@H]1O
- NAD(P) (MNXM137; metacycM:NAD-P-OR-NOP), C21H25N7O14P2*, charge -1, SMILES [*]O[C@@H]1[C@H](O)[C@@H](COP(=O)([O-])OP(=O)([O-])OC[C@H]2O[C@@H]([N+]3=CC=CC(C(N)=O)=C3)[C@H](O)[C@@H]2O)O[C@H]1N1C=NC2=C(N)N=CN=C21
- NAD(P)H (MNXM162231; metacycM:NADH-P-OR-NOP), C21H26N7O14P2*, charge -2, SMILES [*]O[C@@H]1[C@H](O)[C@@H](COP(=O)([O-])OP(=O)([O-])OC[C@H]2O[C@@H](N3C=CCC(C(N)=O)=C3)[C@H](O)[C@@H]2O)O[C@H]1N1C=NC2=C1N=CN=C2N
- UDP-2-acetamido-2,6-dideoxy-alpha-D-xylo-hex-4-ulose (MNXM741286; chebi:62375), C17H23N3O16P2, charge -2, SMILES CC(=O)N[C@H]1[C@@H](OP(=O)([O-])OP(=O)([O-])OC[C@H]2O[C@@H](N3C=CC(=O)NC3=O)[C@H](O)[C@@H]2O)O[C@H](C)C(=O)[C@@H]1O
EC numbers: 1.1.1.426 (UDP-N-acetyl-alpha-D-quinovosamine dehydrogenase)

The same reaction in each source database:
- MetaCyc RXN-14767: UDP-N-acetyl-alpha-D-quinovosamine + NAD(P)+ <= UDP-2-acetamido-2,6-dideoxy-alpha-D-xylo-hex-4-ulose + NAD(P)H + H+
- ModelSEED rxn44601: NAD-P-OR-NOP + UDP-6-deoxy-N- acetylglucosamine = H+ + UDP-2-acetamido-2,6-dideoxy-alpha-D-xylo-4-hexulose + NADH-P-OR-NOP
